Lacto series sphingolipid metabolism
Organism: Homo sapiens. WikiPathways WP5303.
Classified as: ganglioside metabolic pathway; lacto-series glycosphingolipid metabolic pathway; lipid metabolic pathway

Lacto series glycosphingolipid biosynthesis. Lactosylceramides (abbreviated as LacCer) are a class of glycosphingolipids connecting a ceramide lipid to a sugar group. The exact chemical formula and molecular weight in this class of lipids varies depending on the connected fatty-acid.  Many of these structures are related to cancer development or antigens. Source: https://en.wikipedia.org/wiki/Lactosylceramide

Interactions (the order is not curated; it follows the arrows of the diagram):
1. [Neolacto PW] -> LacCer
2. LacCer => Lc3Cer (catalysed by B3GNT5; Rhea 13906; EC:2.4.1.206)
3. Lc3Cer => Lc4Cer/LM1 (catalysed by (B3GALT1, B3GALT2); Rhea 16046; EC:2.4.1.86)
4. Lc4Cer/LM1 => Sialyl-lactotetraosylceramide
5. Lc4Cer/LM1 => Type I H antigen (catalysed by (FUT2, FUT1); Rhea 32176; EC:2.4.1.69)
6. Lc4Cer/LM1 => Lewis A (catalysed by FUT3; Rhea 48329; EC:2.4.1.65)
7. Sialyl-lactotetraosylceramide => Sialyl Lewis A (catalysed by FUT3; Rhea 47889; EC:2.4.1.65)
8. Type I H antigen => Type IA antigen
9. Type I H antigen => Type IB antigen
10. Type I H antigen => Lewis B
11. Type IA antigen => A Lewis B

Genes and proteins (6): B3GALT1, FUT3, B3GALT2, FUT2, FUT1, B3GNT5

Metabolites: Lewis A, Lewis B, Lc3Cer, Type I H antigen, Type IA antigen, Sialyl-lactotetraosylceramide, Sialyl Lewis A, Type IB antigen, A Lewis B, Lc4Cer/LM1, LacCer

Linked pathways: Neolacto PW
Notes on components:
- Lc4Cer/LM1: ChEBI 17292, Smap 8
References:
- Yamashiro S et al. (1995) Substrate specificity of beta 1,4-N-acetylgalactosaminyltransferase in vitro and in cDNA-transfected cells. GM2/GD2 synthase efficiently generates asialo-GM2 in certain cells. J Biol Chem. PMID 7890749
- (2002) Handbook of Glycosyltransferases and Related Genes https://doi.org/10.1007/978-4-431-67877-9. DOI 10.1007/978-4-431-67877-9
- Hakomori SI (2008) Structure and function of glycosphingolipids and sphingolipids: recollections and future trends. Biochim Biophys Acta. PMID 17976918
- Merril AH Jr (2005) SphinGOMAP--a web-based biosynthetic pathway map of sphingolipids and glycosphingolipids. Glycobiology. PMID 15938018